Organism: Homo sapiens
Type: enzyme
EC: 4.2.1.18, 4.2.1.56
Location: Mitochondrion
General function: Involved in catalytic activity
Specific function: Catalyzes the conversion of 3-methylglutaconyl-CoA to 3-hydroxy-3-methylglutaryl-CoA. Has very low enoyl-CoA hydratase activity. Was originally identified as RNA-binding protein that binds in vitro to clustered 5'-AUUUA-3' motifs.
Domains: ECH (PF00378)

Reactions:
reaction R02085 (experimental data)

Pathways:
2-Methyl-3-Hydroxybutryl CoA Dehydrogenase Deficiency (SMP00137); 3-Hydroxy-3-Methylglutaryl-CoA Lyase Deficiency (SMP00138); 3-hydroxyisobutyric acid dehydrogenase deficiency (SMP00521); 3-hydroxyisobutyric aciduria (SMP00522); 3-Methylcrotonyl Coa Carboxylase Deficiency Type I (SMP00237); 3-Methylglutaconic Aciduria Type I (SMP00139); 3-Methylglutaconic Aciduria Type III (SMP00140); 3-Methylglutaconic Aciduria Type IV (SMP00141); Beta-Ketothiolase Deficiency (SMP00173); Isobutyryl-coa dehydrogenase deficiency (SMP00523); Isovaleric acidemia (SMP00524); Isovaleric Aciduria (SMP00238); L-leucine degradation; Maple Syrup Urine Disease (SMP00199); Methylmalonate Semialdehyde Dehydrogenase Deficiency (SMP00384); Methylmalonic Aciduria (SMP00200); Propionic Acidemia (SMP00236); Valine, leucine and isoleucine degradation (map00280); Valine, leucine and isoleucine degradation (map00280)

Associated metabolites:
Cer(d18:1/16:0); Water; 3-Methylglutaconyl-CoA; 3-Hydroxy-3-methylglutaryl-CoA

Gene Ontology:
Biological process: leucine catabolic process; mRNA catabolic process; branched-chain amino acid catabolic process
Cellular component: mitochondrial matrix
Function: catalytic activity
Molecular function: methylglutaconyl-CoA hydratase activity; mRNA 3'-UTR binding; enoyl-CoA hydratase activity
Process: metabolic process

References:
PMID 15489334, PMID 15164053, PMID 7892223, PMID 12434311, PMID 11738050, PMID 12655555

Protein: Methylglutaconyl-CoA hydratase, mitochondrial (gene AUH, UniProt Q13825, HMDBP00982, locus 9q22.31); also called AU-binding protein/enoyl-CoA hydratase, AU-specific RNA-binding enoyl-CoA hydratase